Pathway figure: Effect of Time-Restricted Eating on Insulin Levels and Insulin Sensitivity in Patients with Polycystic Ovarian Syndrome: A Systematic Review
Paper: The Effect of Time-Restricted Eating on Insulin Levels and Insulin Sensitivity in Patients with Polycystic Ovarian Syndrome: A Systematic Review. R. Floyd, et al. Int J Endocrinol. 2022;2022:2830545. PMC9507776, F3
Automatic matches of the figure's words to Homo sapiens gene names (unchecked): IRS2, IRS1, IARS1, IRS4, KRAS, HRAS, NRAS, CDKN1A, TCEAL1, NSG1, H3P16, MAPK1, MAPK3, MAPK11, MAPK12, MAPK13, MAPK14, MAPK8, MAPK9, MAPK10, CGA, LHB, SLC2A1

Caption: Illustration of the effect of hyperinsulinemia on insulin receptors and stimulation of steroidogenesis caused by hyperinsulinemia and increased LH (luteinizing hormone) levels. Insulin receptor defects are due to serine phosphorylation of the insulin receptor and IRS-1 (insulin receptor substrate 1) secondary to intracellular serine kinases. This results in reduced PI3K (phosphoinositide 3-kinase) downstream activity after insulin mediated activation and resistance to the metabolic actions of insulin. Activation of kinases in ERK/MAPK (extracellular signal-regulated kinases/mitogen-activated protein kinases) mitogenic pathway in PCOS (polycystic ovarian syndrome) causes inhibitory serine phosphorylation of IRS-1 in skeletal muscle in patients with PCOS as demonstrated here. These defects in the insulin receptor gene exist in patients with PCOS with extreme insulin resistance although insulin receptor numbers and affinity are similar to those in the patient without insulin receptor defects. Steroidogenesis is stimulated by both hyperinsulinemia causing inositolglycan generation and increased basal LH secreted from the anterior pituitary in response, also demonstrated below.
